ZNF385D (Homo sapiens): relations recorded in Comparative Toxicogenomics Database
Gene-to-gene relations here were derived automatically, often by joining two papers through a shared chemical. They need not mean that one gene acts on the other.

ZNF385D has its expression controlled by DDIT4-AS1 [PMID 33656867]; NOG [PMID 27188386].
ZNF385D has its state changed by AQP7 [PMID 11972053, 32406909]; AQP9 [PMID 11972053, 19341753, 32406909]; AS3MT [PMID 28537708, 32406909]; CTSL [PMID 23968587, 32406909]; GSTO1 [PMID 16930657, 32406909]; PNP [PMID 12928150, 19248796, 32406909]; SLCO1B1 [PMID 16479312, 32406909].
ZNF385D is affected by 2-palmitoylglycerol [PMID 37199045]; all-trans-retinoic acid [PMID 23724009]; arsenite(3-) [PMID 23974009, 32406909]; benzo[a]pyrene [PMID 27901495]; bisphenol A [PMID 31601247]; dorsomorphin [PMID 27188386]; doxorubicin [PMID 29803840]; entinostat [PMID 26272509, 27188386]; fenofibrate [PMID 25572481]; fulvestrant [PMID 31601247]; mercury dibromide [PMID 26272509, 27188386]; methylmercury chloride [PMID 28001369]; p-chloromercuribenzoic acid [PMID 26272509, 27188386]; panobinostat [PMID 26272509, 27188386]; paracetamol [PMID 26690555, 29067470]; permethrin [PMID 37047231]; phenobarbital [PMID 19159669]; phenylmercury acetate [PMID 26272509, 27188386]; temozolomide [PMID 31758290]; thapsigargin [PMID 22378314]; trichostatin A [PMID 24935251, 26272509, 27188386]; valproic acid [PMID 23179753, 24383497, 24935251, 25979313, 26272509, 27188386 and 2 more].
ZNF385D is in a complex with G3BP1.